Organism: Escherichia coli O139:H28 (strain E24377A / ETEC)

Member: Glycerol-3-phosphate dehydrogenase [NAD(P)+], gene gpsA (EcE24377A_4112), UniProt A7ZTG2, EC 1.1.1.94
  dihydroxyacetone phosphate + NADH + H(+) => sn-glycerol 3-phosphate + NAD(+) [RHEA:11092]
  dihydroxyacetone phosphate + NADPH + H(+) => sn-glycerol 3-phosphate + NADP(+) [RHEA:11096]
  Location: Cytoplasm
  Evidence for the pathway: by sequence model

Pathway: glycerophospholipid metabolism (membrane lipid metabolism) in Escherichia coli O139:H28 (strain E24377A / ETEC).
